MNXR200249: glyine--[glycyl-carrier protein] ligase

Reaction: diphosphate + glycyl-[CorI NRPS/PKS] + AMP = a [CorI non-ribosomal peptide synthase/polyketide synthase hybrid protein] + glycine + ATP
Mass and charge balanced.
EC numbers: 6.2.1.66 (glyine--[glycyl-carrier protein] ligase)

The same reaction in each source database:
- MetaCyc RXN-23743: glycine + a [CorI non-ribosomal peptide synthase/polyketide synthase hybrid protein] + ATP => glycyl-[CorI NRPS/PKS] + AMP + diphosphate
